GDP-D-glycero-alpha-D-manno-heptose biosynthesis (MetaCyc pathway; reactions matched in BKMS-react)

1. D-sedoheptulose 7-phosphate = D-glycero-D-manno-heptose 7-phosphate
   enzyme: D-sedoheptulose 7-phosphate isomerase (EC 5.3.1.28) [Escherichia coli K-12 gmhA]
   note: natural substrates
   ids: MetaCyc RXN0-4301; BRENDA BR49208,BS402584
2. D-glycero-D-manno-heptose 7-phosphate + ATP = D-glycero-alpha-D-manno-heptose 1,7-bisphosphate + ADP + H+
   enzyme: D-glycero-alpha-D-manno-heptose-7-phosphate kinase (EC 2.7.1.168)
   note: natural substrates
   ids: MetaCyc RXN-11364
3. D-glycero-alpha-D-manno-heptose 1,7-bisphosphate + H2O = D-glycero-alpha-D-manno-heptose 1-phosphate + phosphate
   enzyme: D-glycero-alpha-D-manno-heptose 1,7-bisphosphate 7-phosphatase (EC 3.1.3.83)
   note: natural substrates
   ids: MetaCyc RXN-11365; BRENDA BR49196
4. D-glycero-alpha-D-manno-heptose 1-phosphate + GTP = GDP-D-glycero-alpha-D-manno-heptose + diphosphate
   enzyme: D-glycero-alpha-D-manno-heptose 1-phosphate guanylyltransferase (EC 2.7.7.71)
   note: natural substrates
   ids: MetaCyc RXN-11363; BRENDA BR49190
Gene names in square brackets are Swiss-Prot proteins with that EC number.